MNXR101891: NADPH Quinone Reductase (Ubiquinone-8)

Reaction: ubiquinone-8 + H(+) + NADPH = ubiquinol-8 + NADP(+)
Mass and charge balanced.
Compounds:
- ubiquinone-8 (MNXM1368798; chebi:61683), C49H74O4, charge 0, SMILES COC1=C(OC)C(=O)C(C/C=C(\C)CC/C=C(\C)CC/C=C(\C)CC/C=C(\C)CC/C=C(\C)CC/C=C(\C)CC/C=C(\C)CCC=C(C)C)=C(C)C1=O
- H(+) (MNXM1; mnx:PROTON), H, charge 1, SMILES [H+]
- NADPH (MNXM738702; chebi:57783), C21H26N7O17P3, charge -4, SMILES NC(=O)C1=CN([C@@H]2O[C@H](COP(=O)([O-])OP(=O)([O-])OC[C@H]3O[C@@H](N4C=NC5=C4N=CN=C5N)[C@H](OP(=O)([O-])[O-])[C@@H]3O)[C@@H](O)[C@H]2O)C=CC1
- ubiquinol-8 (MNXM191; chebi:61682), C49H76O4, charge 0, SMILES COC1=C(O)C(C)=C(C/C=C(\C)CC/C=C(\C)CC/C=C(\C)CC/C=C(\C)CC/C=C(\C)CC/C=C(\C)CC/C=C(\C)CCC=C(C)C)C(O)=C1OC
- NADP(+) (MNXM5; chebi:58349), C21H25N7O17P3, charge -3, SMILES NC(=O)C1=CC=C[N+]([C@@H]2O[C@H](COP(=O)([O-])OP(=O)([O-])OC[C@H]3O[C@@H](N4C=NC5=C4N=CN=C5N)[C@H](OP(=O)([O-])[O-])[C@@H]3O)[C@@H](O)[C@H]2O)=C1
EC numbers: 1.6.5.2 (NAD(P)H dehydrogenase (quinone)); 1.6.99.6 (Transferred entry: 1.6.5.10)

The same reaction in each source database:
- BiGG NADPHQR2 (NADPH Quinone Reductase (Ubiquinone-8)): Nicotinamide adenine dinucleotide phosphate + Ubiquinol-8 = H+ + Nicotinamide adenine dinucleotide phosphate - reduced + Ubiquinone-8
- BiGG NADPH_u8m (NADPH-u8m): Nicotinamide adenine dinucleotide phosphate + Ubiquinol-8 = H+ + Nicotinamide adenine dinucleotide phosphate - reduced + Ubiquinone-8
- Rhea 29111: ubiquinone-8 + NADPH + H(+) = ubiquinol-8 + NADP(+)
- ModelSEED rxn08977 (quinone reductase; DT-diaphorase; NAD(P)H dehydrogenase; NAD(P)H dehydrogenase (quinone); NAD(P)H menadione reductase; NAD(P)H-quinone dehydrogenase; NAD(P)H-quinone oxidoreductase; NAD(P)H2 dehydrogenase (quinone); NAD(P)H: (quinone-acceptor)oxidoreductase; NAD(P)H: menadione oxidoreductase; NAD(P)H:(quinone-acceptor) oxidoreductase; NAD(P)H:quinone oxidoreductase; NADH-menadione reductase; NADPH Quinone Reductase (Ubiquinone-8); NQO1; NQOR-RXN.c.metaexp.CPD-9956_NADP_NADPH_UBIQUINONE-8; QR1; dehydrogenase, reduced nicotinamide adenine dinucleotide (phosphate, quinone); diaphorase; flavoprotein NAD(P)H-quinone reductase; menadione oxidoreductase; menadione reductase; naphthoquinone reductase; p-benzoquinone reductase; phylloquinone reductase; reduced NAD(P)H dehydrogenase; reduced nicotinamide-adenine dinucleotide (phosphate) dehydrogenase; viologen accepting pyridine nucleotide oxidoreductase; vitamin K reductase; vitamin-K reductase): NADPH + H+ + Ubiquinone-8 = NADP + Ubiquinol-8
- ModelSEED rxn36918 (quinone reductase; DT-diaphorase; NAD(P)H dehydrogenase; NAD(P)H dehydrogenase (quinone); NAD(P)H menadione reductase; NAD(P)H-quinone dehydrogenase; NAD(P)H-quinone oxidoreductase; NAD(P)H2 dehydrogenase (quinone); NAD(P)H: (quinone-acceptor)oxidoreductase; NAD(P)H: menadione oxidoreductase; NAD(P)H:(quinone-acceptor) oxidoreductase; NAD(P)H:quinone oxidoreductase; NADH-menadione reductase; NADPH Quinone Reductase (Ubiquinone-8); NQO1; NQOR-RXN.d.metaexp.CPD-9956_NADP_NADPH_UBIQUINONE-8; QR1; dehydrogenase, reduced nicotinamide adenine dinucleotide (phosphate, quinone); diaphorase; flavoprotein NAD(P)H-quinone reductase; menadione oxidoreductase; menadione reductase; naphthoquinone reductase; p-benzoquinone reductase; phylloquinone reductase; reduced NAD(P)H dehydrogenase; reduced nicotinamide-adenine dinucleotide (phosphate) dehydrogenase; viologen accepting pyridine nucleotide oxidoreductase; vitamin K reductase; vitamin-K reductase): NADPH + H+ + Ubiquinone-8 = NADP + Ubiquinol-8
- VMH NADPHQR2: Nicotinamide adenine dinucleotide phosphate - reduced + h + Ubiquinone-8 => Nicotinamide adenine dinucleotide phosphate + Ubiquinol-8
